# PerR regulon

Organism: Synechococcus sp. PCC 7002
Source: RegPrecise 3
Regulator type: Transcription factor
Regulation mode: repressor
Size: 3 genes in 2 operons
Method: comparative genomics reconstruction; positions are relative to the first gene's start codon

Regulated operons:
- ahpC. Site: TAAGAATTATTCTGG at -79 (score 5.5). Genes: ahpC (SYNPCC7002_A0793): Peroxiredoxin.
- isiA-isiB. Site: TGAGAATAATTGTAG at -273 (score 4.9). Genes: isiA (SYNPCC7002_A1292): Iron stress-induced chlorophyll-binding protein; isiB (SYNPCC7002_A1291): Flavodoxin.

Biological process: Peroxide stress response
Effector: Manganese ion, (Mn2+)
Regulator family: FUR
Regulator locus tag: SYNPCC7002_A1836
Regulog: PerR - Cyanobacteria
